One subsystem of yeast-GEM, a genome-scale metabolic model of Saccharomyces cerevisiae S288C, version 9.1.1: 14 reactions and 1 gene.

1. H2O transport, cytoplasm-vacuolar membrane
   H2O [cytoplasm] ⇌ H2O [vacuolar membrane]
   MetaNetX MNXR98641

2. phosphate transport, cytoplasm-vacuolar membrane
   phosphate [cytoplasm] ⇌ phosphate [vacuolar membrane]
   Genes: PHO91
   MetaNetX MNXR102871

3. H+ transport, cytoplasm-vacuolar membrane
   H+ [cytoplasm] ⇌ H+ [vacuolar membrane]
   MetaNetX MNXR100765

4. ATP transport, cytoplasm-vacuolar membrane
   ATP [cytoplasm] ⇌ ATP [vacuolar membrane]
   MetaNetX MNXR96140

5. ADP transport, cytoplasm-vacuolar membrane
   ADP [cytoplasm] ⇌ ADP [vacuolar membrane]
   MetaNetX MNXR95484

6. carbon dioxide transport, cytoplasm-vacuolar membrane
   CO2 [cytoplasm] ⇌ CO2 [vacuolar membrane]
   MetaNetX MNXR96810

7. 1-phosphatidyl-1D-myo-inositol 3,5-bisphosphate (1-16:0, 2-16:1) transport, vacuolar membrane-cytoplasm
   1-phosphatidyl-1D-myo-inositol 3,5-bisphosphate (1-16:0, 2-16:1) [vacuolar membrane] ⇌ 1-phosphatidyl-1D-myo-inositol 3,5-bisphosphate (1-16:0, 2-16:1) [cytoplasm]

8. 1-phosphatidyl-1D-myo-inositol 3,5-bisphosphate (1-16:1, 2-16:1) transport, vacuolar membrane-cytoplasm
   1-phosphatidyl-1D-myo-inositol 3,5-bisphosphate (1-16:1, 2-16:1) [vacuolar membrane] ⇌ 1-phosphatidyl-1D-myo-inositol 3,5-bisphosphate (1-16:1, 2-16:1) [cytoplasm]

9. 1-phosphatidyl-1D-myo-inositol 3,5-bisphosphate (1-18:0, 2-16:1) transport, vacuolar membrane-cytoplasm
   1-phosphatidyl-1D-myo-inositol 3,5-bisphosphate (1-18:0, 2-16:1) [vacuolar membrane] ⇌ 1-phosphatidyl-1D-myo-inositol 3,5-bisphosphate (1-18:0, 2-16:1) [cytoplasm]

10. 1-phosphatidyl-1D-myo-inositol 3,5-bisphosphate (1-18:1, 2-16:1) transport, vacuolar membrane-cytoplasm
   1-phosphatidyl-1D-myo-inositol 3,5-bisphosphate (1-18:1, 2-16:1) [vacuolar membrane] ⇌ 1-phosphatidyl-1D-myo-inositol 3,5-bisphosphate (1-18:1, 2-16:1) [cytoplasm]

11. 1-phosphatidyl-1D-myo-inositol 3,5-bisphosphate (1-16:0, 2-18:1) transport, vacuolar membrane-cytoplasm
   1-phosphatidyl-1D-myo-inositol 3,5-bisphosphate (1-16:0, 2-18:1) [vacuolar membrane] ⇌ 1-phosphatidyl-1D-myo-inositol 3,5-bisphosphate (1-16:0, 2-18:1) [cytoplasm]

12. 1-phosphatidyl-1D-myo-inositol 3,5-bisphosphate (1-16:1, 2-18:1) transport, vacuolar membrane-cytoplasm
   1-phosphatidyl-1D-myo-inositol 3,5-bisphosphate (1-16:1, 2-18:1) [vacuolar membrane] ⇌ 1-phosphatidyl-1D-myo-inositol 3,5-bisphosphate (1-16:1, 2-18:1) [cytoplasm]

13. 1-phosphatidyl-1D-myo-inositol 3,5-bisphosphate (1-18:0, 2-18:1) transport, vacuolar membrane-cytoplasm
   1-phosphatidyl-1D-myo-inositol 3,5-bisphosphate (1-18:0, 2-18:1) [vacuolar membrane] ⇌ 1-phosphatidyl-1D-myo-inositol 3,5-bisphosphate (1-18:0, 2-18:1) [cytoplasm]

14. 1-phosphatidyl-1D-myo-inositol 3,5-bisphosphate (1-18:1, 2-18:1) transport, vacuolar membrane-cytoplasm
   1-phosphatidyl-1D-myo-inositol 3,5-bisphosphate (1-18:1, 2-18:1) [vacuolar membrane] ⇌ 1-phosphatidyl-1D-myo-inositol 3,5-bisphosphate (1-18:1, 2-18:1) [cytoplasm]

Subsystem: Transport [c, vm]